KRT6B
Organism: Homo sapiens
Identifier: P04259
Protein name: Keratin, type II cytoskeletal 6B

Regulation collected from pathway and interaction resources:
1. CEBPB (CCAAT/enhancer-binding protein beta) induces transcription of KRT6B [ExTRI, NTNU.Curated; PMID 10887174]
2. ESR1 (Estrogen receptor) regulates transcription of KRT6B [HTRIdb; PMID 18414489]
3. Binding partners, no direction known: KRT15 [HPRD, HuRI, IntAct, SPIKE; PMID 16189514, 25416956, 32296183]; KRT19 [HPRD, HuRI, IntAct, SPIKE; PMID 16189514, 32296183]; KRT31 [HuRI, IntAct; PMID 25416956, 32296183]; KRT38 [HuRI, IntAct; PMID 25416956, 32296183]; TFIP11 [HuRI, IntAct; PMID 25416956, 32296183]; TRIM54 [HuRI, IntAct; PMID 25416956, 32296183]

Intercellular roles and location: ecm, intracellular